Reaction: 4-methyl-3-hydroxy-pentanoyl-ACP (MNXM10218) = 4-methyl-trans-pent-2-enoyl-ACP (MNXM8150) + H2O (WATER)
Not balanced or not checked.
Compounds:
- 4-methyl-3-hydroxy-pentanoyl-ACP (MNXM10218; seedM:cpd11547)
- 4-methyl-trans-pent-2-enoyl-ACP (MNXM8150; seedM:cpd11548)
- H2O (WATER; mnx:WATER), H2O, charge 0, SMILES [H]O[H]

The same reaction in each source database:
- ModelSEED: 4-methyl-3-hydroxy-pentanoyl-ACP = H2O + 4-methyl-trans-pent-2-enoyl-ACP

Names: 4-methyl-3-hydroxy-pentanoyl-ACP hydro-lyase
EC numbers: 4.2.1.0
Source identifiers: ModelSEED rxn05411
MetaNetX MNXR134908
